Transcript Profile of a Traditional Chinese Medicine, Atractylodes lancea, Revealing Its Sesquiterpenoid Biosynthesis of the Major Active Components
The Transcript Profile of a Traditional Chinese Medicine, Atractylodes lancea, Revealing Its Sesquiterpenoid Biosynthesis of the Major Active Components. Shakeel Ahmed, et al. PLoS One. 2016;11(3):e0151975. PMC4798728, F1

A flow diagram of biosynthetic pathway of terpenoid backbone and sesquiterpenoids biosynthesis in Atractylodes lancea. The structures of chemicals in the pathway are shown in boxes. The green boxes represent the plasticidal pathway while the black boxes show the pathway in cytoplasm & mitochondria. The words on the boxes are enzymes for the reaction while the numbers in red color represent the number of transcripts for that specific gene. Reactions in cytoplasm, mitochondria and plastids are shown in green. The boxes with red border show the structure of various sesquiterpenoids of A. lancea.
